Organism: Homo sapiens

Regulation collected from pathway and interaction resources:
1. CD300LF (CMRF35-like molecule 1) acts on [this gene product] [Cellinker, Wojtowicz2020; PMID 32822567]

Intercellular roles and location: adhesion, cell adhesion, cell surface, intracellular, plasma membrane, plasma membrane transmembrane, receptor, transmembrane, transmembrane predicted

Target: CD300LG
Identifier: Q6UXG3
Protein name: CMRF35-like molecule 9